Causal activity model. Organism: Homo sapiens.

1. G protein-coupled adenosine receptor activity, enabled by ADORA3 [direct assay: PMID 33472058]
   input: GNAI1 [PMID 33472058]
   occurs in: plasma membrane [GO_REF:0000024]
   part of: positive regulation of mast cell degranulation (part of adenylate cyclase-inhibiting G protein-coupled receptor signaling pathway) [GO_REF:0000024]
   small-molecule activator (+): N(6)-methyladenosine (located in extracellular region)
   directly positively regulates (+) step 2 (GNAI1 G protein activity) [direct assay: PMID 17635935]

2. G protein activity, enabled by GNAI1 [direct assay: PMID 33762731]
   occurs in: cytoplasmic side of plasma membrane [PMID 17635935]
   part of: adenylate cyclase-inhibiting G protein-coupled receptor signaling pathway [PMID 34239069]
   directly negatively regulates (-) step 3 (ADCY6 adenylate cyclase activity) [sequence similarity: GO_REF:0000024]

3. adenylate cyclase activity, enabled by ADCY6 [direct assay: PMID 17916776, PMID 23842570]
   output: 3',5'-cyclic AMP [PMID 17916776, PMID 23842570]
   part of: adenylate cyclase-inhibiting G protein-coupled receptor signaling pathway [GO_REF:0000024]

4. mRNA m(6)A methyltransferase activity, enabled by METTL3 [direct assay: PMID 27373337, PMID 27627798]
   part of: mRNA modification [PMID 27373337, PMID 27627798]
   provides input for step 5 (XRN1 5'-3' RNA exonuclease activity) [direct assay: PMID 27373337, PMID 27627798]

5. 5'-3' RNA exonuclease activity, enabled by XRN1 [direct assay: PMID 33472058]
   output: N(6)-methyladenosine (located in extracellular region) [PMID 33472058]
   part of: mRNA catabolic process [PMID 33472058]

Gene products: ADCY6, ADORA3, GNAI1, METTL3, XRN1

Model: ADORA3-mediated signaling via G-alpha-i (inhibitory), inhibiting adenylate cyclase following activation by N(6)-methyladenosine (Human).